Tetrahydrofolate interconversion in Campylobacter curvus (strain 525.92)

Class: One-carbon metabolism

Member: Formate--tetrahydrofolate ligase, gene fhs (Ccur92_14780), UniProt A7GZZ0, EC 6.3.4.3
  (6S)-5,6,7,8-tetrahydrofolate + formate + ATP = (6R)-10-formyltetrahydrofolate + ADP + phosphate [RHEA:20221]
  Evidence for the pathway: by sequence model
Member: Bifunctional protein FolD, gene folD (Ccur92_06400), UniProt A7GXK2, EC 1.5.1.5, 3.5.4.9
  (6R)-5,10-methylene-5,6,7,8-tetrahydrofolate + NADP(+) = (6R)-5,10-methenyltetrahydrofolate + NADPH [RHEA:22812]
  (6R)-5,10-methenyltetrahydrofolate + H2O = (6R)-10-formyltetrahydrofolate + H(+) [RHEA:23700]
  Evidence for the pathway: by sequence model
Member: Serine hydroxymethyltransferase, gene glyA (Ccur92_04860), UniProt A7GX48, EC 2.1.2.1
  (6R)-5,10-methylene-5,6,7,8-tetrahydrofolate + glycine + H2O = (6S)-5,6,7,8-tetrahydrofolate + L-serine [RHEA:15481]
  Cofactors: pyridoxal 5'-phosphate
  Location: Cytoplasm
  Evidence for the pathway: by sequence model
